Pathway figure: Metabolic Engineering of Candida glabrata for Diacetyl Production
Paper: Metabolic Engineering of Candida glabrata for Diacetyl Production. Xiang Gao, et al. PLoS One. 2014;9(3):e89854. PMC3948628, Figure 1

Caption: The red marks indicate metabolic modifications performed in this study, and the cytosolic ALS encoded by alsS was from B. subtilis. Additional descriptions of the reactions with thiamine and NA as cofactors are provided in .
